Organism: Homo sapiens

Regulation collected from pathway and interaction resources:
- AR (Androgen receptor) regulates transcription of [this gene product] [HTRIdb; PMID 20610535]

Intercellular roles and location: intracellular, receptor, transmembrane

Target: SLC25A43
Identifier: Q8WUT9
Protein name: Solute carrier family 25 member 43